Scientific rationales of potential therapeutic combinations with PD pathway blockade
PD-L1 (B7-H1) and PD-1 Pathway Blockade for Cancer Therapy: Mechanisms, Response Biomarkers and Combinations. Weiping Zou, et al. Sci Transl Med. ;8(328):328rv4-328rv4. PMC4859220, Figure 4

Scientific rationales of potential therapeutic combinations with PD pathway blockade. Multiple layers of immunosuppressive mechanisms, weak T cell activation, tumor intrinsic biological pathways contribute to cancer progression and therapy resistance. The different combinations with PD pathway blockade may yield a synergistic or additive clinical response.

Possible Homo sapiens genes, matched automatically to the figure's text: CD40, CXCL12, CXCR4, CCR4, CCL22, CTLA4, TIGIT, LAG3, TNF, APC
